Organism: Rhodococcus erythropolis (strain XP)

Member: Dibenzothiophene-sulfone monooxygenase, gene dszA, UniProt Q6WNP3, EC 1.14.14.22
  dibenzothiophene 5,5-dioxide + FMNH2 + NADH + O2 = 2'-hydroxybiphenyl-2-sulfinate + FMN + NAD(+) + H2O + H(+) [RHEA:12312] PMID:16820450
  Location: Cytoplasm
  Function: Catalyzes the second step of the '4S' desulfurization pathway that removes covalently bound sulfur from dibenzothiophene (DBT) without breaking carbon-carbon bonds. Metabolizes DBT-sulfone (DBTO2 or DBT 5,5-dioxide) to 2-(2'-hydroxyphenyl)benzene sulphinate (HBPS).
  Evidence for the pathway: experimental (PMID:16820450)
Member: 2'-hydroxybiphenyl-2-sulfinate desulfinase, gene dszB, UniProt Q6WNP2, EC 3.13.1.3
  2'-hydroxybiphenyl-2-sulfinate + H2O = biphenyl-2-ol + sulfite + H(+) [RHEA:12945] PMID:16820450
  Location: Cytoplasm
  Function: Catalyzes the third and final step of the '4S' desulfurization pathway that removes covalently bound sulfur from dibenzothiophene (DBT) without breaking carbon-carbon bonds. Oxidizes 2-(2'-hydroxyphenyl)benzene sulphinate (HBPS) to 2-hydroxybiphenyl (HBP) plus sulfite. The rate-limiting step of the '4S' desulfurization pathway.
  Evidence for the pathway: experimental (PMID:16820450)
Member: Dibenzothiophene monooxygenase, gene dszC, UniProt Q6WNP1, EC 1.14.14.21
  dibenzothiophene + 2 FMNH2 + 2 O2 = dibenzothiophene 5,5-dioxide + 2 FMN + 2 H2O + 2 H(+) [RHEA:49072] PMID:24470304
  dibenzothiophene + FMNH2 + O2 = dibenzothiophene 5-oxide + FMN + H2O + H(+) [RHEA:49076] PMID:24470304
  dibenzothiophene 5-oxide + FMNH2 + O2 = dibenzothiophene 5,5-dioxide + FMN + H2O + H(+) [RHEA:49080] PMID:24470304
  Location: Cytoplasm
  Function: Catalyzes the first step of the '4S' desulfurization pathway that removes covalently bound sulfur from dibenzothiophene (DBT) without breaking carbon-carbon bonds. Sulfur dioxygenase which converts DBT to DBT-sulfone (DBTO2 or DBT 5,5-dioxide) in a stepwise manner.
  Evidence for the pathway: experimental (PMID:16820450)
Member: NADH:FMN oxidoreductase, gene dszD, UniProt Q6Q0M6, EC 1.5.1.42
  FMNH2 + NAD(+) = FMN + NADH + 2 H(+) [RHEA:21620] PMID:16820450
  Location: Cytoplasm
  Evidence for the pathway: experimental (PMID:16820450)

Pathway: dibenzothiophene degradation (sulfur metabolism) in Rhodococcus erythropolis (strain XP).
